The detailed synthesis pathway of CuBi2O4/Beta-Bi2O3
Temperature-Program Assisted Synthesis of Novel Z-Scheme CuBi2O4/β-Bi2O3 Composite with Enhanced Visible Light Photocatalytic Performance. Xiaojuan Chen, et al. Nanomaterials (Basel). 2018 Aug;8(8):579. PMC6116239, F1

The detailed synthesis pathway of CuBi2O4/β-Bi2O3.
